Signal integration by mTORC1 coordinates nutrient input with biosynthetic output
Signal integration by mTORC1 coordinates nutrient input with biosynthetic output. Christian C. Dibble, et al. Nat Cell Biol. ;15(6):555-564. PMC3743096, F1

Many physiological and pathological signals affect the activation status of mTORC1, including cellular nutrients and energy, growth factors, oncogenes and tumor suppressors, and a variety of intracellular pathogens (i.e., infectious agents). When activated, mTORC1 regulates a number of cellular processes, with those affecting the metabolic state of the cell emphasized in this model. Through various downstream mechanisms, mTORC1 signaling inhibits autophagy, while stimulating mRNA translation, glycolysis, lipid synthesis, the pentose phosphate pathway, and de novo pyrimidine synthesis, thereby promoting the production of energy (ATP), reducing equivalents (NADPH), and the major macromolecules required for cell growth.
